BIM 23027
Type: peptide

Targets:
1. SST2 receptor [Sstr2] (agonist; pIC50 9.7; rat; PMID 9121614)
2. SST2 receptor [SSTR2] (agonist, selective; pIC50 10.9; human; PMID 8646408)
3. SST2 receptor [Sstr2] (agonist, full agonist; pIC50 10.2-12.0; mouse; PMID 8100350, 8769370)